1,2-Dihydroxycyclohexa-3,5-diene-1-carboxylate (cpd02821) in ModelSEED biochemistry

formula C7H7O4, charge -1, mass 155.0; SMILES O=C([O-])C1(O)C=CC=CC1O; InChIKey PUCYIVFXTPWJDD-UHFFFAOYSA-M

Synonyms: 1,6-Dihydroxycyclohexa-2,4-diene-1-carboxylate

KEGG C04634

Formed in:
- NADH + O2 + H+ + Benzoate => NAD + 1,2-Dihydroxycyclohexa-3,5-diene-1-carboxylate (rxn04969, EC 1.14.12.10)
Consumed in:
- NAD + 1,2-Dihydroxycyclohexa-3,5-diene-1-carboxylate => NADH + CO2 + Catechol (rxn00591, EC 1.3.1.25)